Kinetic measurements of one enzymatic reaction
Human immunodeficiency virus: HIV-1 retropepsin (EC 3.4.23.16).
  - forward direction; rate law Michaelis-Menten; recombinant; pH 5.6, 37 °C; kcat/Km(Lys-Ile-Val-Lys-Cys-Phe-Asn-Cys-Gly-Lys) 40 M^-1 s^-1, Km(Lys-Ile-Val-Lys-Cys-Phe-Asn-Cys-Gly-Lys) 0.00043 M, kcat 0.02 s^-1, concentration(Lys-Ile-Val-Lys-Cys-Phe-Asn-Cys-Gly-Lys) 2e-05 to 0.002 M

Reaction: Lys-Ile-Val-Lys-Cys-Phe-Asn-Cys-Gly-Lys + H2O <-> Asn-Cys-Gly-Lys + Lys-Ile-Val-Lys-Cys-Phe (SABIO-RK)